Relations of Homo sapiens EIF2AK2 in Comparative Toxicogenomics Database, through Pathway Commons
Gene-to-gene relations here were derived automatically, often by joining two papers through a shared chemical. They need not mean that one gene acts on the other.

EIF2AK2 changes the state of BID [PMID 18599499]; EIF2A [PMID 16431927]; EIF2S1 [PMID 3352609, 7622470, 7641700, 9930704, 10026192, 11432733 and 92 more]; IL1B [PMID 30794626].
EIF2AK2 controls expression of CXCL8 [PMID 18599499]; FOS [PMID 27718290]; IL1B [PMID 30794626]; KLF4 [PMID 29486283]; MATK [PMID 27718290]; MYC [PMID 29486283]; NFATC1 [PMID 27718290]; POU5F1 [PMID 29486283]; SOX2 [PMID 29486283].
EIF2AK2 has its expression controlled by IFNB1; TNFSF11 [PMID 27718290].
EIF2AK2 has its state changed by ABCB1 [PMID 15861398, 29486283]; ABCC1 [PMID 12018890, 23052202, 29486283]; ABCG2 [PMID 19232821, 29486283]; AKR1B1 [PMID 29486283, 37257577]; AQP7 [PMID 11972053, 32406909]; AQP9 [PMID 11972053, 15336539, 16968895, 19100828, 19341753, 23563754 and 3 more]; AS3MT [PMID 28537708, 32406909]; CSF3 [PMID 22940758, 29486283]; CTSL [PMID 23968587, 32406909]; EIF2S1 [PMID 29486283]; GSTO1 [PMID 16930657, 32406909]; IFNA2 [PMID 19664635]; MSI1 [PMID 29486283]; OGA; PNP [PMID 12928150, 19248796, 32406909]; SLC22A4 [PMID 29486283, 37453608]; SLC22A5 [PMID 29486283, 37453608]; SLC29A4 [PMID 29486283, 37453608]; SLC2A1 [PMID 17064664, 29486283]; SLC9A1 [PMID 29486283]; SLCO1B1 [PMID 16479312, 32406909].
EIF2AK2 is affected by 17beta-estradiol [PMID 21185374]; 2-aminopurine [PMID 12890478, 16324719]; 3,3',5,5'-tetrabromobisphenol A [PMID 31675489]; 5-aza-2'-deoxycytidine [PMID 17630775]; Arsenic Trioxide [PMID 29486283]; CGP 52608 [PMID 28238834]; FR900359 [PMID 37730182]; N(alpha)-methyl-L-tryptophan [PMID 31054353]; Nicotine [PMID 16949557]; Resveratrol [PMID 23557933]; S-(1,2-dichlorovinyl)-L-cysteine [PMID 35811015]; Selenium [PMID 19244175]; Vitamin E [PMID 19244175]; acetic acid [2-[[(5-nitro-2-thiazolyl)amino]-oxomethyl]phenyl] ester [PMID 19664635]; aflatoxin B1 [PMID 30157460]; all-trans-retinoic acid [PMID 33167477]; arsenite(3-) [PMID 32406909]; benzo[a]pyrene [PMID 27901495]; benzo[e]pyrene [PMID 30157460]; bisphenol A [PMID 31601247, 31675489, 37567409]; cadmium dichloride [PMID 25993096, 26472689]; cisplatin [PMID 25450742]; cobalt dichloride [PMID 22941251]; cyclosporin A [PMID 25562108]; diazinon [PMID 22964155].
EIF2AK2 is affected by dibutyl phthalate [PMID 30218697]; doxorubicin [PMID 29486283, 29803840]; enzyme inhibitor [PMID 23301498]; formaldehyde [PMID 23649840]; hexadecanoic acid [PMID 30794626]; ivermectin [PMID 32959892]; lipopolysaccharide [PMID 24056979, 27718290, 28070326, 30501627, 30794626, 35811015]; methapyrilene [PMID 30157460]; paracetamol [PMID 21420995, 22230336, 33387578]; phorbol 13-acetate 12-myristate [PMID 30218697]; poly(I:C) [PMID 17669408, 22240577, 22558189, 26418342]; quercetin [PMID 16794257]; ribonucleotide; sodium arsenite [PMID 30528433]; staurosporine [PMID 12890478]; sunitinib [PMID 31533062]; temozolomide [PMID 31758290]; testosterone enanthate [PMID 17440010]; valproic acid [PMID 23179753, 25979313, 28001369]; zebularine [PMID 23320119].
EIF2AK2 is in a complex with G3BP1; MSI1; RORA.